OptFlux repository model iBif452: Glutathione
Organism: an organism that the file does not name
2 reactions and 2 genes.

1. alanyl aminopeptidase (cys-gly), EC 3.4.11.1, 3.4.11.2, 3.4.11.23
   H2O_H2O + Cys-Gly_C5H10N2O3S => Glycine_C2H5NO2 + L-Cysteine_C3H7NO2S  (cytosol)
   Genes: BIFADO_01783

2. gamma-glutamylcysteine synthetase, EC 6.3.2.2
   ATP_C10H16N5O13P3 + L-Glutamate_C5H9NO4 + L-Cysteine_C3H7NO2S => ADP_C10H15N5O10P2 + H+ + Phosphate_H3O4P + gamma-L-Glutamyl-L-cysteine_C8H13N2O5S  (cytosol)
   Genes: BIFADO_02389